Organism: Mus musculus
Source: CORUM
Cell line: MC3T3-E1 osteoblasts
Purification: coimmunoprecipitation; fluorescence microscopy
Reference: PMID 19075000

Subunits (3):
- Axin1 (axin 1): Axin-1
- Ctnnb1 (catenin beta 1): Catenin beta-1
- Lrp5 (low density lipoprotein receptor-related protein 5): Low-density lipoprotein receptor-related protein 5

Complex: Axin1-Ctnnb1-Lrp5 complex
The Axin1-Ctnnb1-Lrp5 complex negatively regulates Wnt signaling through beta-catenin degradation, resulting in decreased osteoblast differentiation.
Functions: negative regulation of Wnt signaling pathway; plasma membrane; regulation of bone development
